Organism: Arthroderma otae (strain ATCC MYA-4605 / CBS 113480) (Microsporum canis)

Member: Probable E3 ubiquitin ligase complex SCF subunit sconB, gene sconB, UniProt C5FP68
  Function: Component of the SCF(sconB) E3 ubiquitin ligase complex involved in the regulation of sulfur metabolite repression, probably by mediating the inactivation or degradation of the metR transcription factor.
Member: E3 ubiquitin ligase complex SCF subunit sconC, gene sconC, UniProt C5FHU9
  Function: Essential component of the SCF (SKP1-CUL1-F-box protein) E3 ubiquitin ligase complexes, which mediate the ubiquitination and subsequent proteasomal degradation of target proteins. Controls sulfur metabolite repression, probably by mediating the inactivation or degradation of the metR transcription factor (By similarity).

Pathway: protein ubiquitination (protein modification) in Arthroderma otae (strain ATCC MYA-4605 / CBS 113480) (Microsporum canis).
